Pathway figure: Differences between TRAIL- and AD5-10-induced signaling pathways
Paper: Targeting a Novel N-terminal Epitope of Death Receptor 5 Triggers Tumor Cell Death. Peng Zhang, et al. J Biol Chem. 2010 Mar 19;285(12):8953-8966. PMC2838317, F8
Candidate Homo sapiens genes, from OCR of the figure and alias matching: AD8, AD6, AD10, AD7, ABCA7, AD5, FADD, BID, ENDOG

Caption: Differences between TRAIL- and AD5-10-induced signaling pathways. In the initiation stage of the caspase cascade, FADD and caspase-8 are recruited to DR5 (and possibly DR4) DISC. c-FLIP is involved in DISC formation in non-small cell lung cancer. Moreover, unlike TRAIL and other reported agonistic antibodies for DR5, AD5-10 particularly induces ROS accumulation and time-dependent reduction of GSH and GSSG content in the intrinsic mitochondrial pathway of Jurkat leukemia cells. ROS scavengers, antioxidant (N-acetyl-l-cysteine (NAC)) and GSH, suppress AD5-10-triggered cell death by inhibiting the release of apoptosis-inducing factor (AIF) and endonuclease G (EndoG), which contribute to the fragmentation of the nuclear DNA. Under ROS stress, JNK was triggered simultaneously and a subsequent secondary activation of JNK was observed; NF-κB was also activated during this time course.
